A KEGG ortholog group

Reactions catalysed:
Nitrogen + 2 Ferricytochrome c + H2O <=> Nitrous oxide + 2 Ferrocytochrome c + 2 H+ (R02804)

Pathways:
Nitrogen metabolism (map00910)
Metabolic pathways (map01100)
Microbial metabolism in diverse environments (map01120)
Nitrogen cycle (map01310)

Modules:
Denitrification, nitrate => nitrogen (M00529)
Nitrogen cycle (M01069)

Functional classification:
Enzymes > 1. Oxidoreductases > 1.7  Acting on other nitrogenous compounds as donors > 1.7.2  With a cytochrome as acceptor > 1.7.2.4  this ortholog

Name of this ortholog: nitrous-oxide reductase
KEGG ortholog K00376
Symbol: nosZ
EC: 1.7.2.4

Genes in model organisms:
Pseudomonas aeruginosa PAO1: nosZ

Cross-references:
COG: COG4263
GO: 0050304

References:
Coyle CL et al. Nitrous oxide reductase from denitrifying Pseudomonas perfectomarina. Purification and properties of a novel multicopper enzyme. Eur J Biochem 153:459-67 (1985) PMID:3000778
Arai H et al. Transcriptional regulation of the nos genes for nitrous oxide reductase in Pseudomonas aeruginosa. Microbiology 149:29-36 (2003) doi:10.1099/mic.0.25936-0
Zumft WG and Kroneck PM. Respiratory transformation of nitrous oxide (N2O) to dinitrogen by Bacteria and Archaea. Adv Microb Physiol 52:107-227 (2007) doi:10.1016/S0065-2911(06)52003-X
